Curated chemical-gene interactions, Comparative Toxicogenomics Database
Organism: Danio rerio

The compound affects the activity of protein:
- ache (PMID 22898132)

Effects on cell and tissue processes:
- the compound affects embryo development, in Embryo, Nonmammalian, Heart (PMID 34929181)
- [the compound affects embryo development] which results in decreased heart development, in Embryo, Nonmammalian, Heart (PMID 34929181)

Compound: Hydroxyurea (MeSH D006918)
